dibenzothiophene
Rattus norvegicus, Comparative Toxicogenomics Database, MeSH C016366

Interactions in context:
- dibenzothiophene binds to and results in increased activity of AHR protein (PMID 21431309)
